Transcription factor: ZNF419 (zinc finger protein 419)
Species: Homo sapiens
Database: CollecTRI
Content: signed transcription factor to target gene interactions collected from curated and text-mined resources

Targets with no sign in the literature, counted as activated by default (1):
- CDKN2A (cyclin dependent kinase inhibitor 2A): HTRI; PMID 19340300
